Text mining of the figure suggests these Homo sapiens genes: TNF, TRADD, MYD88, TRAF2, TRAF5, TRAF6, ECSIT

Caption: A model of how ECSIT may participate in Toll/IL-1 signaling. The major signaling pathways leading to NF-κB and AP-1 from TNF and IL-1/Toll receptors are indicated. The different proteins indicated do not form multiprotein complexes, probably reflecting the dynamic nature of the signaling pathways; for example, IRAK is rapidly degraded upon signaling. The order of the different proteins in the pathways has been deduced from a combination of experimental approaches, including use of dominant-negative mutants. It is important to note that this figure does not represent the totality of information available about these signaling pathways but is a selective depiction of the key molecules discussed in the paper.
Paper: ECSIT is an evolutionarily conserved intermediate in the Toll/IL-1 signal transduction pathway. Elizabeth Kopp, et al. Genes Dev. 1999 Aug 15;13(16):2059-2071. PMC316957, F9
Pathway figure: How ECSIT may participate in Toll/IL-1 signaling
